MNXR134471: reaction in the MetaNetX namespace

Reaction: NADP(+) + 19-oxo-androst-4-ene-3,17-dione = NADPH + 19-hydroxyandrost-4-ene-3,17-dione
Not balanced or not checked.
Compounds:
- NADP(+) (MNXM5; chebi:58349), C21H25N7O17P3, charge -3, SMILES NC(=O)C1=CC=C[N+]([C@@H]2O[C@H](COP(=O)([O-])OP(=O)([O-])OC[C@H]3O[C@@H](N4C=NC5=C4N=CN=C5N)[C@H](OP(=O)([O-])[O-])[C@@H]3O)[C@@H](O)[C@H]2O)=C1
- 19-oxo-androst-4-ene-3,17-dione (MNXM733932; chebi:799), C19H24O3, charge 0, SMILES C[C@]12CC[C@H]3[C@@H](CCC4=CC(=O)CC[C@@]43C=O)[C@@H]1CCC2=O
- NADPH (MNXM738702; chebi:57783), C21H26N7O17P3, charge -4, SMILES NC(=O)C1=CN([C@@H]2O[C@H](COP(=O)([O-])OP(=O)([O-])OC[C@H]3O[C@@H](N4C=NC5=C4N=CN=C5N)[C@H](OP(=O)([O-])[O-])[C@@H]3O)[C@@H](O)[C@H]2O)C=CC1
- 19-hydroxyandrost-4-ene-3,17-dione (MNXM90384; chebi:27576), C19H26O3, charge 0, SMILES C[C@]12CC[C@H]3[C@@H](CCC4=CC(=O)CC[C@@]43CO)[C@@H]1CCC2=O

The same reaction in each source database:
- ModelSEED rxn03257: NADPH + 19-Hydroxyandrostenedione = NADP + 3 H+ + 19-Oxoandrostendione
